2-((dimethylamino)methyl)-9-hydroxythieno(2,3-c)isoquinolin-5(4H)-one
Mus musculus, Comparative Toxicogenomics Database, MeSH C000595230

Interactions in context:
- 2-((dimethylamino)methyl)-9-hydroxythieno(2,3-c)isoquinolin-5(4H)-one inhibits the reaction [Bleomycin results in increased expression of ACTA2 protein] (PMID 27704718)
- 2-((dimethylamino)methyl)-9-hydroxythieno(2,3-c)isoquinolin-5(4H)-one inhibits the reaction [Bleomycin results in increased expression of IL1B protein] (PMID 27704718)
- 2-((dimethylamino)methyl)-9-hydroxythieno(2,3-c)isoquinolin-5(4H)-one inhibits the reaction [Bleomycin results in increased expression of NOS2 protein] (PMID 27704718)
- 2-((dimethylamino)methyl)-9-hydroxythieno(2,3-c)isoquinolin-5(4H)-one inhibits the reaction [Bleomycin results in increased expression of PTGS2 protein] (PMID 27704718)
- 2-((dimethylamino)methyl)-9-hydroxythieno(2,3-c)isoquinolin-5(4H)-one inhibits the reaction [Bleomycin results in increased phosphorylation of SMAD3 protein] (PMID 27704718)
- 2-((dimethylamino)methyl)-9-hydroxythieno(2,3-c)isoquinolin-5(4H)-one inhibits the reaction [Bleomycin results in increased expression of TGFB1 protein] (PMID 27704718)
- 2-((dimethylamino)methyl)-9-hydroxythieno(2,3-c)isoquinolin-5(4H)-one inhibits the reaction [Bleomycin results in increased expression of TNF protein] (PMID 27704718)

Effects on cell and tissue processes:
- 2-((dimethylamino)methyl)-9-hydroxythieno(2,3-c)isoquinolin-5(4H)-one inhibits the reaction [Bleomycin results in increased DNA modification], in Lung, Epithelium (PMID 27704718)
- 2-((dimethylamino)methyl)-9-hydroxythieno(2,3-c)isoquinolin-5(4H)-one inhibits the reaction [[Bleomycin results in increased DNA modification] which results in increased abundance of 8-Hydroxy-2'-Deoxyguanosine], in Lung, Epithelium (PMID 27704718)
- 2-((dimethylamino)methyl)-9-hydroxythieno(2,3-c)isoquinolin-5(4H)-one inhibits the reaction [Bleomycin results in increased positive regulation of collagen biosynthetic process], in Lung (PMID 27704718)
- 2-((dimethylamino)methyl)-9-hydroxythieno(2,3-c)isoquinolin-5(4H)-one inhibits the reaction [Bleomycin results in increased positive regulation of lung goblet cell differentiation], in Lung, Epithelium (PMID 27704718)
- 2-((dimethylamino)methyl)-9-hydroxythieno(2,3-c)isoquinolin-5(4H)-one inhibits the reaction [Bleomycin results in increased protein poly-ADP-ribosylation], in Lung (PMID 27704718)
